Rasal1: innate immunity interactions
Curated in InnateDB. Organism: Mus musculus.

- Complex of 291 interactors (physical association; G3bp1 rna, Mug1 rna, Sepsecs rna, Kif24 rna, Rtn3 rna, Tmem210 rna, Bpifb5 rna, Bcas1 rna, Mamld1 rna, 4933411K16Rik rna, Mfge8 rna, Tead3 rna, Cope rna, P4htm rna, Dnttip1 rna, Rab11fip2 rna, Dnajc10 rna, Src rna, Fbxo28 rna, Fstl4 rna, Mrpl15 rna, Zc3h10 rna, Mob3b rna, Mt4 rna, Bdkrb1 rna, Hmox1 rna, 6030452D12Rik rna, Ubr3 rna, Ikbke rna, Ctnna1 rna, Dcaf7 rna, Kndc1 rna, Camk1g rna, Dcaf5 rna, Hira rna, Ranbp2 rna, Kpnb1 rna, Mink1 rna, BC025446 rna, 1700019G17Rik rna, Ddx17 rna, Taar9 rna, Pgf rna, Mapk8ip2 rna, Rps2 rna, Slc25a4 rna, Chid1 rna, Slc25a1 rna, Pycrl rna, Tmprss3 rna, Gm6460 rna, Draxin rna, Tnxb rna, Fus rna, Rangap1 rna, Stk17b rna, Gtpbp6 rna, Fgfr4 rna, Miox rna, 2310061C15Rik rna, Tnrc6c rna, Nlrc5 rna, Epn1 rna, Dlst rna, Neu1 rna, Asb13 rna, Rere rna, Luc7l2 rna, Srsf1 rna, Ccnc rna, Ebf4 rna, Chd4 rna, Mknk2 rna, Hadh rna, Scarf2 rna, 2310036O22Rik rna, Acsf2 rna, Cxcr4 rna, Ddi2 rna, Mtch2 rna, Zfp692 rna, Ifngr2 rna, March6 rna, Rundc3a rna, Snhg3 rna, Kpna2 rna, Sox15 rna, BC005537 rna, Hdac10 rna, Pcsk7 rna, Npm3 rna, Pfkl rna, Gabarap rna, Serpina10 rna, Ddx51 rna, Sdk2 rna, Csnk1g2 rna, Pi4ka rna, Rnf115 rna, Sumo3 rna, Gnpat rna, Masp2 rna, Tbrg4 rna, Vamp2 rna, Sdf2l1 rna, Alg9 rna, Cth rna, Parvg rna, Tssk5 rna, Sh3rf1 rna, Zranb2 rna, Sec24c rna, Recql5 rna, Psmd6 rna, Parl rna, Rsl24d1 rna, Rnf5 rna, Mdn1 rna, Rab4b rna, Rexo1 rna, Thumpd3 rna, Atp13a2 rna, Pou2af1 rna, Timm23 rna, Chd3 rna, Tmbim6 rna, Ifrd2 rna, Srsf5 rna, Gnas rna, Smg5 rna, Hnrnpab rna, Mal rna, Pex19 rna, Srpr rna, Rnf4 rna, Olfr1163 rna, Traf2 rna, Bap1 rna, Aspa rna, Shisa5 rna, Acaca rna, Ddx50 rna, Olfr684 rna, Rbx1 rna, Coq6 rna, Dtnb rna, Eif4g1 rna, Morc2a rna, Opn5 rna, Anapc2 rna, Lrrc33 rna, Rabggtb rna, Pdia6 rna, Tcf3 rna, Glt8d1 rna, Wdr61 rna, Inhbb rna, Adnp2 rna, Ilf3 rna, Ubp1 rna, Ranbp3 rna, R3hdm1 rna, Mcm7 rna, Xrn2 rna, Hiat1 rna, Mcm4 rna, Pa2g4 rna, P2rx4 rna, Dand5 rna, Slc29a1 rna, Elovl1 rna, Ccna2 rna, Rbm38 rna, Dtymk rna, Appbp2 rna, ORF61 rna, Mef2d rna, Mkrn1 rna, Tkt rna, Ddx49 rna, Dgkz rna, Amy1 rna, Nat10 rna, Ankzf1 rna, Cabin1 rna, Ptp4a2 rna, Lactb2 rna, Pml rna, Imp3 rna, Polr2d rna, Bst2 rna, Emd rna, 2010204K13Rik rna, D4Wsu53e rna, Lrrc71 rna, Rcl1 rna, Arhgap23 rna, Ahcy rna, Bhlhe40 rna, Cyb5r1 rna, Bag3 rna, Ivns1abp rna, Lphn1 rna, Ak2 rna, Spcs3 rna, Tug1 rna, Nedd8 rna, B4galt1 rna, Pitpnm2 rna, 2410001C21Rik rna, Actc1 rna, Rasal1 rna, Rnf123 rna, TDPOZ1 rna, 1300001I01Rik rna, Xrcc6bp1 rna, Rer1 rna, Cyb5b rna, Pcnp rna, Stmn1 rna, Nup62 rna, Gna11 rna, Ncapd2 rna, Dpp7 rna, Vipas39 rna, Arfgap1 rna, Cd72 rna, Mll2 rna, Klhdc2 rna, Mll3 rna, Rmnd1 rna, 2810008D09Rik rna, Wdr77 rna, Slc35c2 rna, Tlk2 rna, Pdcd6 rna, Irf3 rna, Rgl2 rna, Rrnad1 rna, Clk1 rna, BC005624 rna, Zcchc17 rna, Fermt3 rna, Dync1li1 rna, Ing4 rna, Ace rna, Mettl22 rna, Tef rna, Dnaja3 rna, Pafah1b3 rna, Pdcd11 rna, Atp2a1 rna, Sall1 rna, Ctsa rna, Atg4d rna, Rbm6 rna, Slc25a12 rna, Psmb7 rna, Dctn2 rna, Ino80 rna, Chtop rna, Fbxl3 rna, Bmi1 rna, Csnk1d rna, Arl1 rna, Clcn4-2 rna, Tuba3a rna, Oxct1 rna, Trim25 rna, Tbc1d23 rna, Pnp rna, Mbtd1 rna, Trim11 rna, Akt3 rna, Kif1c rna, Prpsap1 rna, Smap2 rna, Larp1 rna, Olfr456 rna, Supt4h1 rna, Spata2 rna, Uhrf1bp1l rna, Sae1 rna). rna immunoprecipitation, B cell, spleen, PMID 23553835